EC 2.1.1.100: protein-S-isoprenylcysteine O-methyltransferase (BRENDA) (part 4 of 5)
Reaction: S-adenosyl-L-methionine + protein C-terminal S-farnesyl-L-cysteine = S-adenosyl-L-homocysteine + protein C-terminal S-farnesyl-L-cysteine methyl ester

Yang, J.; Kulkarni, K.; Manolaridis, I.; Zhang, Z.; Dodd, R.B.; Mas-Droux, C.; Barford, D. Mechanism of isoprenylcysteine carboxyl methylation from the crystal structure of the integral membrane methyltransferase ICMT (2011), Mol. Cell, 44, 997-1004.
Organisms: Methanosarcina acetivorans
Substrates and products: S-adenosyl-L-methionine + N-acetyl-S-[(2E,6E)-farnesyl]-L-cysteine -> S-adenosyl-L-homocysteine + N-acetyl-S-[(2E,6E)-farnesyl]-L-cysteine methyl ester; S-adenosyl-L-methionine + S-[(2E,6E)-farnesyl]-sulfanylacetic acid -> S-adenosyl-L-homocysteine + methyl S-[(2E,6E)-farnesyl]-sulfanylacetate
Localisation: membrane (integral membrane protein)
Variants: E167A (the mutation leads to strongly reduced activity compared to the wild type enzyme); H113A (the mutation leads to strongly reduced activity compared to the wild type enzyme); H126A (the mutation leads to strongly reduced activity compared to the wild type enzyme); R163A (the mutation leads to strongly reduced activity compared to the wild type enzyme)
Cloning: expressed in Escherichia coli C41(DE3) cells
Purification: Ni-NTA column chromatography, ion exchange column chromatography, and gel filtration
Names used: Icmt; isoprenylcysteine carboxyl methyltransferase

Hahne, K.; Vervacke, J.S.; Shrestha, L.; Donelson, J.L.; Gibbs, R.A.; Distefano, M.D.; Hrycyna, C.A. Evaluation of substrate and inhibitor binding to yeast and human isoprenylcysteine carboxyl methyltransferases (Icmts) using biotinylated benzophenone-containing photoaffinity probes (2012), Biochem. Biophys. Res. Commun., 423, 98-103.
Organisms: Homo sapiens, Saccharomyces cerevisiae
Natural substrates and products: S-adenosyl-L-methionine + protein C-terminal S-farnesyl-L-cysteine -> S-adenosyl-L-homocysteine + protein C-terminal S-farnesyl-L-cysteine methyl ester [Homo sapiens, Saccharomyces cerevisiae]; S-adenosyl-L-methionine + Ras protein C-terminal S-farnesyl-L-cysteine -> S-adenosyl-L-homocysteine + Ras protein C-terminal S-farnesyl-L-cysteine methyl ester [Homo sapiens, Saccharomyces cerevisiae]; S-adenosyl-L-methionine + yeast a-factor mating pheromone C-terminal S-farnesyl-L-cysteine -> S-adenosyl-L-homocysteine + yeast a-factor mating pheromone C-terminal S-farnesyl-L-cysteine methyl ester [Saccharomyces cerevisiae]
Substrates and products: S-adenosyl-L-methionine + 4-benzoyl-N-([2-[2-([5-[(3aS,4S,6aR)-2-oxohexahydro-1H-thieno[3,4-d]imidazol-4-yl]pentanoyl]amino)ethoxy]ethoxy]acetyl)-L-phenylalanyl-S-[(2E,6E)-3,7,11-trimethyldodeca-2,6,10-trien-1-yl]-L-cysteine -> S-adenosyl-L-homocysteine + ? [Homo sapiens, Saccharomyces cerevisiae]; S-adenosyl-L-methionine + biotin-Peg4-YIIKGVFWDPAC(C10-meta-Bp) -> ? [Homo sapiens]; S-adenosyl-L-methionine + biotin-Peg4-YIIKGVFWDPAC(C10-para-Bp) -> ? [Homo sapiens]; S-adenosyl-L-methionine + biotin-Peg4-YIIKGVFWDPAC(C5-meta-Bp) -> ? [Homo sapiens]; S-adenosyl-L-methionine + biotin-Peg4-YIIKGVFWDPAC(C5-para-Bp) -> ? [Homo sapiens]; S-adenosyl-L-methionine + N-acetyl-S-farnesyl-L-cysteine -> ? [Homo sapiens, Saccharomyces cerevisiae]; S-adenosyl-L-methionine + S-[(2E,6E)-8-(3-benzoylphenoxy)-3,7-dimethylocta-2,6-dien-1-yl]-N-([2-[2-([5-[(3aS,4S,6aR)-2-oxohexahydro-1H-thieno[3,4-d]imidazol-4-yl]pentanoyl]amino)ethoxy]ethoxy]acetyl)-D-cysteine -> S-adenosyl-L-homocysteine + ? [Homo sapiens, Saccharomyces cerevisiae]
Inhibitors (-): biotin-Peg4-YIIKGVFWDPAC(C10-meta-Bp) [Saccharomyces cerevisiae]; biotin-Peg4-YIIKGVFWDPAC(C10-para-Bp) [Saccharomyces cerevisiae]; biotin-Peg4-YIIKGVFWDPAC(C5-meta-Bp) [Saccharomyces cerevisiae]; biotin-Peg4-YIIKGVFWDPAC(C5-para-Bp) [Saccharomyces cerevisiae]
IC50: 0.0137 mM for biotin-Peg4-YIIKGVFWDPAC(C10-para-Bp) (at pH 7.5 and 25°C) [Saccharomyces cerevisiae]; 0.0257 mM for biotin-Peg4-YIIKGVFWDPAC(C10-meta-Bp) (at pH 7.5 and 25°C) [Saccharomyces cerevisiae]; 0.1 mM for biotin-Peg4-YIIKGVFWDPAC(C5-meta-Bp) (IC50 above 0.1 mM, at pH 7.5 and 25°C) [Saccharomyces cerevisiae]; 0.1 mM for biotin-Peg4-YIIKGVFWDPAC(C5-para-Bp) (IC50 above 0.1 mM, at pH 7.5 and 25°C) [Saccharomyces cerevisiae]
KM: 0.0034 mM for S-[(2E,6E)-8-(3-benzoylphenoxy)-3,7-dimethylocta-2,6-dien-1-yl]-N-([2-[2-([5-[(3aS,4S,6aR)-2-oxohexahydro-1H-thieno[3,4-d]imidazol-4-yl]pentanoyl]amino)ethoxy]ethoxy]acetyl)-D-cysteine (at pH 7.5 and 25°C) [Homo sapiens]; 0.0051 mM for biotin-Peg4-YIIKGVFWDPAC(C10-para-Bp) (at pH 7.5 and 25°C) [Homo sapiens]; 0.0059 mM for 4-benzoyl-N-([2-[2-([5-[(3aS,4S,6aR)-2-oxohexahydro-1H-thieno[3,4-d]imidazol-4-yl]pentanoyl]amino)ethoxy]ethoxy]acetyl)-L-phenylalanyl-S-[(2E,6E)-3,7,11-trimethyldodeca-2,6,10-trien-1-yl]-L-cysteine (at pH 7.5 and 25°C) [Homo sapiens]; 0.0061 mM for biotin-Peg4-YIIKGVFWDPAC(C5-para-Bp) (IC50 above 0.1 mM, at pH 7.5 and 25°C) [Homo sapiens]; 0.0103 mM for N-acetyl-S-farnesyl-L-cysteine (at pH 7.5 and 25°C) [Saccharomyces cerevisiae]; 0.0146 mM for biotin-Peg4-YIIKGVFWDPAC(C5-meta-Bp) (IC50 above 0.1 mM, at pH 7.5 and 25°C) [Homo sapiens]; 0.015 mM for biotin-Peg4-YIIKGVFWDPAC(C10-meta-Bp) (at pH 7.5 and 25°C) [Homo sapiens]; 0.0159 mM for N-acetyl-S-farnesyl-L-cysteine (at pH 7.5 and 25°C) [Homo sapiens]; 0.0179 mM for 4-benzoyl-N-([2-[2-([5-[(3aS,4S,6aR)-2-oxohexahydro-1H-thieno[3,4-d]imidazol-4-yl]pentanoyl]amino)ethoxy]ethoxy]acetyl)-L-phenylalanyl-S-[(2E,6E)-3,7,11-trimethyldodeca-2,6,10-trien-1-yl]-L-cysteine (at pH 7.5 and 25°C) [Saccharomyces cerevisiae]; 0.0183 mM for S-[(2E,6E)-8-(3-benzoylphenoxy)-3,7-dimethylocta-2,6-dien-1-yl]-N-([2-[2-([5-[(3aS,4S,6aR)-2-oxohexahydro-1H-thieno[3,4-d]imidazol-4-yl]pentanoyl]amino)ethoxy]ethoxy]acetyl)-D-cysteine (at pH 7.5 and 25°C) [Saccharomyces cerevisiae]
Localisation: endoplasmic reticulum membrane [Homo sapiens, Saccharomyces cerevisiae]
Subunits: x * 26000, SDS-PAGE [Saccharomyces cerevisiae]; x * 33000, SDS-PAGE [Homo sapiens]
Molecular weight: 26000 Da (x * 26000, SDS-PAGE) [Saccharomyces cerevisiae]; 33000 Da (x * 33000, SDS-PAGE) [Homo sapiens]
Names used: Icmt [Homo sapiens, Saccharomyces cerevisiae]; isoprenylcysteine carboxyl methyltransferase [Homo sapiens, Saccharomyces cerevisiae]; Ste14p [Saccharomyces cerevisiae]

Ramanujulu, P.M.; Yang, T.; Yap, S.Q.; Wong, F.C.; Casey, P.J.; Wang, M.; Go, M.L. Functionalized indoleamines as potent, drug-like inhibitors of isoprenylcysteine carboxyl methyltransferase (Icmt) (2013), Eur. J. Med. Chem., 63, 378-386.
Organisms: Homo sapiens
Natural substrates and products: S-adenosyl-L-methionine + protein C-terminal S-farnesyl-L-cysteine -> S-adenosyl-L-homocysteine + protein C-terminal S-farnesyl-L-cysteine methyl ester
Inhibitors (-): 2-[[(2E,6E)-3,7,11-trimethyldodeca-2,6,10-trien-1-yl]sulfanyl]ethanol; 3-(2,2-dimethyloxan-4-yl)-N-[(4-methoxyphenyl)methyl]-3-phenylpropan-1-amine; 3-[3-[(diethylamino)methyl]-1-octyl-1H-indol-5-yl]phenol; 4-[3-[(diethylamino)methyl]-1-octyl-1H-indol-5-yl]-N-methylbenzene-1-sulfonamide; 5-[3-[(diethylamino)methyl]-1-octyl-1H-indol-5-yl]-N,N-dimethylpyridin-2-amine; 5-[3-[(diethylamino)methyl]-1-octyl-1H-indol-5-yl]pyrimidin-2-amine; 5-[3-[(diethylamino)methyl]-1-octyl-1H-indol-5-yl]pyrimidine-2-carbonitrile; cysmethynil; methyl 3-[[(2E)-5-[4-[2-([1,1'-biphenyl]-4-yl)ethyl]-1H-1,2,3-triazol-1-yl]-3-methylpent-2-en-1-yl]sulfanyl]propanoate; N-(2-phenoxybenzoyl)-S-[(2E,6E)-3,7,11-trimethyldodeca-2,6,10-trien-1-yl]-L-cysteine; N-ethyl-N-([1-octyl-5-[3-(trifluoromethyl)phenyl]-1H-indol-3-yl]methyl)ethanamine; N-ethyl-N-([5-[4-(methanesulfonyl)phenyl]-1-octyl-1H-indol-3-yl]methyl)ethanamine; N-ethyl-N-[(4-fluoro-1-octyl-1H-indol-3-yl)methyl]ethanamine; N-ethyl-N-[(5-fluoro-1-octyl-1H-indol-3-yl)methyl]ethanamine; N-ethyl-N-[(6-fluoro-1-octyl-1H-indol-3-yl)methyl]ethanamine; N-ethyl-N-[(7-fluoro-1-octyl-1H-indol-3-yl)methyl]ethanamine; N-ethyl-N-[[1-octyl-5-(pyridin-3-yl)-1H-indol-3-yl]methyl]ethanamine; N-ethyl-N-[[1-octyl-5-(pyrimidin-5-yl)-1H-indol-3-yl]methyl]ethanamine; N-ethyl-N-[[5-(2-fluorophenyl)-1-octyl-1H-indol-3-yl]methyl]ethanamine; N-ethyl-N-[[5-(3-fluorophenyl)-1-octyl-1H-indol-3-yl]methyl]ethanamine; N-ethyl-N-[[5-(3-fluoropyridin-4-yl)-1-octyl-1H-indol-3-yl]methyl]ethanamine; N-ethyl-N-[[5-(3-methylphenyl)-1-octyl-1H-indol-3-yl]methyl]ethanamine; S-[(2E)-3-[2-([1,1'-biphenyl]-4-yl)ethyl]-6-methylhepta-2,5-dien-1-yl]-N-(2-phenoxybenzoyl)-L-cysteine; S-[(2E,6E)-8-(3-benzoylphenoxy)-3,7-dimethylocta-2,6-dien-1-yl]-N-([2-[2-([5-[(3aS,4S,6aR)-2-oxohexahydro-1H-thieno[3,4-d]imidazol-4-yl]pentanoyl]amino)ethoxy]ethoxy]acetyl)-D-cysteine
IC50: 0.00086 mM for 5-[3-[(diethylamino)methyl]-1-octyl-1H-indol-5-yl]pyrimidin-2-amine (at pH 7.4 and 37°C); 0.00096 mM for N-ethyl-N-[[5-(3-fluoropyridin-4-yl)-1-octyl-1H-indol-3-yl]methyl]ethanamine (at pH 7.4 and 37°C); 0.00158 mM for N-ethyl-N-[[1-octyl-5-(pyrimidin-5-yl)-1H-indol-3-yl]methyl]ethanamine (at pH 7.4 and 37°C); 0.00161 mM for N-ethyl-N-[[5-(3-fluorophenyl)-1-octyl-1H-indol-3-yl]methyl]ethanamine (at pH 7.4 and 37°C); 0.00163 mM for 5-[3-[(diethylamino)methyl]-1-octyl-1H-indol-5-yl]-N,N-dimethylpyridin-2-amine (at pH 7.4 and 37°C); 0.00171 mM for 4-[3-[(diethylamino)methyl]-1-octyl-1H-indol-5-yl]-N-methylbenzene-1-sulfonamide (at pH 7.4 and 37°C); 0.00172 mM for N-ethyl-N-([5-[4-(methanesulfonyl)phenyl]-1-octyl-1H-indol-3-yl]methyl)ethanamine (at pH 7.4 and 37°C); 0.00175 mM for N-ethyl-N-[[1-octyl-5-(pyridin-3-yl)-1H-indol-3-yl]methyl]ethanamine (at pH 7.4 and 37°C); 0.0019 mM for cysmethynil (at pH 7.4 and 37°C); 0.00218 mM for N-ethyl-N-[[5-(3-methylphenyl)-1-octyl-1H-indol-3-yl]methyl]ethanamine (at pH 7.4 and 37°C); 0.00222 mM for N-ethyl-N-[(6-fluoro-1-octyl-1H-indol-3-yl)methyl]ethanamine (at pH 7.4 and 37°C); 0.00226 mM for 5-[3-[(diethylamino)methyl]-1-octyl-1H-indol-5-yl]pyrimidine-2-carbonitrile (at pH 7.4 and 37°C); 0.00227 mM for N-ethyl-N-[(7-fluoro-1-octyl-1H-indol-3-yl)methyl]ethanamine (at pH 7.4 and 37°C); 0.00245 mM for 3-[3-[(diethylamino)methyl]-1-octyl-1H-indol-5-yl]phenol (at pH 7.4 and 37°C); 0.00256 mM for N-ethyl-N-[[5-(2-fluorophenyl)-1-octyl-1H-indol-3-yl]methyl]ethanamine (at pH 7.4 and 37°C); 0.00261 mM for N-ethyl-N-([1-octyl-5-[3-(trifluoromethyl)phenyl]-1H-indol-3-yl]methyl)ethanamine (at pH 7.4 and 37°C); 0.00442 mM for N-ethyl-N-[(4-fluoro-1-octyl-1H-indol-3-yl)methyl]ethanamine (at pH 7.4 and 37°C); 0.00483 mM for N-ethyl-N-[(5-fluoro-1-octyl-1H-indol-3-yl)methyl]ethanamine (at pH 7.4 and 37°C); 0.00543 mM for S-[(2E,6E)-8-(3-benzoylphenoxy)-3,7-dimethylocta-2,6-dien-1-yl]-N-([2-[2-([5-[(3aS,4S,6aR)-2-oxohexahydro-1H-thieno[3,4-d]imidazol-4-yl]pentanoyl]amino)ethoxy]ethoxy]acetyl)-D-cysteine (at pH 7.4 and 37°C)
Function: physiological function (the enzyme plays an important role in the posttranslational modification of proteins involved in the regulation of cell growth and oncogenesis)
Source tissue: Hep-G2 cell; IMR-90 cell; MDA-MB-231 cell; Mia PACA 2 cell; PC-3 cell
Cloning: expressed in Spodoptera frugiperda ovarian membranes
Names used: Icmt; isoprenylcysteine carboxyl methyltransferase

Grams, D.; Lockey, R.; Kolliputi, N. Is isoprenylcysteine carboxyl methyltransferase the key to reverse ageing? (2013), Front. Aging Neurosci., 5, 40.
Organisms: Mus musculus
Function: malfunction (reduced enzyme activity does not affect levels of prelamin A, but instead causes mislocalization of prelamin A away fromthe nuclear rim and triggers prelamin A-dependent activation of AKT-mTOR, which decreases premature senescence of zinc metallopeptidase STE24-deficient fibroblasts)
Source tissue: MEF cell
Names used: Icmt; isoprenylcysteine carboxyl methyltransferase

Diver, M.M.; Long, S.B. Mutational analysis of the integral membrane methyltransferase isoprenylcysteine carboxyl methyltransferase (ICMT) reveals potential substrate binding sites (2014), J. Biol. Chem., 289, 26007-26020.
Organisms: Anopheles gambiae, Homo sapiens
Protein: 1281867 (Q7PXA7) [Anopheles gambiae]
Natural substrates and products: S-adenosyl-L-methionine + Ras protein C-terminal S-farnesyl-L-cysteine -> S-adenosyl-L-homocysteine + Ras protein C-terminal S-farnesyl-L-cysteine methyl ester [Homo sapiens, Anopheles gambiae]
Substrates and products: S-adenosyl-L-methionine + biotin-S-farnesyl-L-cysteine -> S-adenosyl-L-homocysteine + biotin-S-farnesyl-L-cysteine methyl ester [Homo sapiens, Anopheles gambiae]
KM: 0.0048 mM for S-adenosyl-L-methionine (mutant enzyme F216Y, at pH 7.4 and 25°C) [Anopheles gambiae]; 0.0067 mM for S-adenosyl-L-methionine (wild type enzyme, at pH 7.4 and 25°C) [Anopheles gambiae]; 0.0084 mM for S-adenosyl-L-methionine (wild type enzyme, at pH 7.4 and 25°C) [Homo sapiens]; 0.0094 mM for S-adenosyl-L-methionine (mutant enzyme F216R, at pH 7.4 and 25°C) [Anopheles gambiae]; 0.018 mM for S-adenosyl-L-methionine (mutant enzyme Y107A, at pH 7.4 and 25°C) [Anopheles gambiae]; 0.022 mM for S-adenosyl-L-methionine (mutant enzyme F216A, at pH 7.4 and 25°C) [Anopheles gambiae]; 0.026 mM for S-adenosyl-L-methionine (mutant enzyme W240A, at pH 7.4 and 25°C) [Anopheles gambiae]
kcat: 0.5 s-1 for S-adenosyl-L-methionine (wild type enzyme, at pH 7.4 and 25°C) [Anopheles gambiae]; 0.93 s-1 for biotin-S-farnesyl-L-cysteine (wild type enzyme, at pH 7.4 and 25°C) [Anopheles gambiae]; 1.25 s-1 for S-adenosyl-L-methionine (wild type enzyme, at pH 7.4 and 25°C) [Homo sapiens]
Localisation: membrane (integral membrane protein) [Homo sapiens, Anopheles gambiae]
Variants: E141A (biochemically inactive mutant) [Anopheles gambiae]; F216A (the mutant shows reduced activity compared to the wild type enzyme) [Anopheles gambiae]; F216R (the mutant shows reduced activity compared to the wild type enzyme) [Anopheles gambiae]; F216Y (the mutant shows wild type activity) [Anopheles gambiae]; W240A (the mutant shows reduced activity compared to the wild type enzyme) [Anopheles gambiae]; Y107A (the mutant shows reduced activity compared to the wild type enzyme) [Anopheles gambiae]; Y212A (inactive) [Anopheles gambiae]
Names used: Icmt [Homo sapiens, Anopheles gambiae]; isoprenylcysteine carboxyl methyltransferase [Homo sapiens, Anopheles gambiae]

Bhadoriya, K.; Sharma, M.; Jain, S. Pharmacophore modeling and atom-based 3D-QSAR studies on amino derivatives of indole as potent isoprenylcysteine carboxyl methyltransferase (Icmt) inhibitors (2015), J. Mol. Struct., 1081, 466-476.
Organisms: Homo sapiens
Natural substrates and products: S-adenosyl-L-methionine + protein C-terminal S-farnesyl-L-cysteine -> S-adenosyl-L-homocysteine + protein C-terminal S-farnesyl-L-cysteine methyl ester
Inhibitors (-): 1-(2-methylidenebut-3-en-1-yl)-5-(3-methylphenyl)-3-[(morpholin-4-yl)methyl]-1H-indole; 1-(2-methylidenebut-3-en-1-yl)-5-(3-methylphenyl)-3-[(piperidin-1-yl)methyl]-1H-indole; 1-[5-(3-methylphenyl)-1-octyl-1H-indol-3-yl]methanamine; 2-(1-octyl-1H-indol-3-yl)acetamide; 2-(1-octyl-5-phenyl-1H-indol-3-yl)acetamide; 2-[1-(2-methylidenebut-3-en-1-yl)-5-(3-methylphenyl)-1H-indol-3-yl]acetamide; 2-[1-[(2E,6E)-2,6-dimethylocta-2,6-dien-1-yl]-5-(3-methylphenyl)-1H-indol-3-yl]acetamide; 2-[5-(2-methylphenyl)-1-octyl-1H-indol-3-yl]acetamide; 2-[5-(3-ethoxyphenyl)-1-octyl-1H-indol-3-yl]-N,N-diethylacetamide; 2-[5-(3-ethylphenyl)-1-octyl-1H-indol-3-yl]acetamide; 2-[5-(3-fluorophenyl)-1-(2-methylidenebut-3-en-1-yl)-1H-indol-3-yl]acetamide; 2-[5-(3-fluorophenyl)-1-octyl-1H-indol-3-yl]acetamide; 2-[5-(3-methoxyphenyl)-1-octyl-1H-indol-3-yl]acetamide; 2-[5-(3-methylphenyl)-1-octyl-1H-indol-3-yl]-1-(4-methylpiperazin-1-yl)ethan-1-one; 2-[5-(3-methylphenyl)-1-octyl-1H-indol-3-yl]-1-(piperidin-1-yl)ethan-1-one; 2-[5-(3-methylphenyl)-1-octyl-1H-indol-3-yl]-1-(pyrrolidin-1-yl)ethan-1-one; 2-[5-(3-methylphenyl)-1-octyl-1H-indol-3-yl]acetamide; 2-[5-(3-methylphenyl)-1-[[3-(trifluoromethyl)phenyl]methyl]-1H-indol-3-yl]acetamide; 2-[5-(3-methylphenyl)-1H-indol-3-yl]acetamide; 2-[5-(4-methylphenyl)-1-octyl-1H-indol-3-yl]acetamide; 3-[5-(3-methylphenyl)-1-octyl-1H-indol-3-yl]propanamide; 5-(3-methylphenyl)-1-octyl-1H-indole-3-carboxamide; 5-(3-methylphenyl)-1-octyl-3-[(piperidin-1-yl)methyl]-1H-indole; 5-(3-methylphenyl)-1-octyl-3-[(pyrrolidin-1-yl)methyl]-1H-indole; 5-(3-methylphenyl)-3-[(4-methylpiperazin-1-yl)methyl]-1-octyl-1H-indole; 5-(3-methylphenyl)-3-[(morpholin-4-yl)methyl]-1-octyl-1H-indole; methyl [5-(3-methylphenyl)-1-octyl-1H-indol-3-yl]acetate; N,N-diethyl-2-[5-(3-methoxyphenyl)-1-octyl-1H-indol-3-yl]acetamide; N,N-diethyl-2-[5-(3-methylphenyl)-1-octyl-1H-indol-3-yl]acetamide; N,N-dimethyl-1-[5-(3-methylphenyl)-1-octyl-1H-indol-3-yl]methanamine; N,N-dimethyl-2-[5-(3-methylphenyl)-1-octyl-1H-indol-3-yl]acetamide; N-ethyl-N-[[1-(2-methylidenebut-3-en-1-yl)-1H-indol-3-yl]methyl]ethanamine; N-ethyl-N-[[1-(2-methylidenebut-3-en-1-yl)-5-(3-methylphenyl)-1H-indol-3-yl]methyl]ethanamine; N-ethyl-N-[[5-(2-methylphenyl)-1-octyl-1H-indol-3-yl]methyl]ethanamine; N-ethyl-N-[[5-(3-fluorophenyl)-1-(2-methylidenebut-3-en-1-yl)-1H-indol-3-yl]methyl]ethanamine; N-ethyl-N-[[5-(3-fluorophenyl)-1-octyl-1H-indol-3-yl]methyl]ethanamine; N-ethyl-N-[[5-(3-methylphenyl)-1-octyl-1H-indol-3-yl]methyl]ethanamine; N-ethyl-N-[[5-(4-methylphenyl)-1-octyl-1H-indol-3-yl]methyl]ethanamine; N-methyl-N-[[5-(3-methylphenyl)-1-octyl-1H-indol-3-yl]methyl]propan-2-amine; N-[[5-(3-methylphenyl)-1-octyl-1H-indol-3-yl]methyl]-N-(propan-2-yl)propan-2-amine; N-[[5-(3-methylphenyl)-1-octyl-1H-indol-3-yl]methyl]-N-propylpropan-1-amine; N-[[5-(3-methylphenyl)-1-octyl-1H-indol-3-yl]methyl]acetamide; N-[[5-(3-methylphenyl)-1-octyl-1H-indol-3-yl]methyl]methanesulfonamide
IC50: 0.0005 mM for 5-(3-methylphenyl)-1-octyl-3-[(pyrrolidin-1-yl)methyl]-1H-indole (pH and temperature not specified in the publication); 0.0006 mM for N-ethyl-N-[[5-(2-methylphenyl)-1-octyl-1H-indol-3-yl]methyl]ethanamine (pH and temperature not specified in the publication); 0.0006 mM for N-ethyl-N-[[5-(4-methylphenyl)-1-octyl-1H-indol-3-yl]methyl]ethanamine (pH and temperature not specified in the publication); 0.0007 mM for N-ethyl-N-[[5-(3-methylphenyl)-1-octyl-1H-indol-3-yl]methyl]ethanamine (pH and temperature not specified in the publication); 0.0007 mM for 1-[5-(3-methylphenyl)-1-octyl-1H-indol-3-yl]methanamine (pH and temperature not specified in the publication); 0.0007 mM for 5-(3-methylphenyl)-1-octyl-3-[(piperidin-1-yl)methyl]-1H-indole (pH and temperature not specified in the publication); 0.0008 mM for N-[[5-(3-methylphenyl)-1-octyl-1H-indol-3-yl]methyl]-N-propylpropan-1-amine (pH and temperature not specified in the publication); 0.0008 mM for N,N-diethyl-2-[5-(3-methoxyphenyl)-1-octyl-1H-indol-3-yl]acetamide (pH and temperature not specified in the publication); 0.0009 mM for N-methyl-N-[[5-(3-methylphenyl)-1-octyl-1H-indol-3-yl]methyl]propan-2-amine (pH and temperature not specified in the publication); 0.0009 mM for 5-(3-methylphenyl)-3-[(4-methylpiperazin-1-yl)methyl]-1-octyl-1H-indole (pH and temperature not specified in the publication); 0.001 mM for 2-[5-(2-methylphenyl)-1-octyl-1H-indol-3-yl]acetamide (pH and temperature not specified in the publication); 0.001 mM for 2-[5-(4-methylphenyl)-1-octyl-1H-indol-3-yl]acetamide (pH and temperature not specified in the publication); 0.001 mM for 2-[5-(3-ethoxyphenyl)-1-octyl-1H-indol-3-yl]-N,N-diethylacetamide (pH and temperature not specified in the publication); 0.0011 mM for 2-[1-[(2E,6E)-2,6-dimethylocta-2,6-dien-1-yl]-5-(3-methylphenyl)-1H-indol-3-yl]acetamide (pH and temperature not specified in the publication); 0.0012 mM for 2-[5-(3-methylphenyl)-1-octyl-1H-indol-3-yl]-1-(pyrrolidin-1-yl)ethan-1-one (pH and temperature not specified in the publication); 0.0012 mM for 3-[5-(3-methylphenyl)-1-octyl-1H-indol-3-yl]propanamide (pH and temperature not specified in the publication); 0.0012 mM for N-[[5-(3-methylphenyl)-1-octyl-1H-indol-3-yl]methyl]methanesulfonamide (pH and temperature not specified in the publication); 0.0013 mM for N,N-dimethyl-1-[5-(3-methylphenyl)-1-octyl-1H-indol-3-yl]methanamine (pH and temperature not specified in the publication); 0.0013 mM for 2-[5-(3-ethylphenyl)-1-octyl-1H-indol-3-yl]acetamide (pH and temperature not specified in the publication); 0.0014 mM for N,N-diethyl-2-[5-(3-methylphenyl)-1-octyl-1H-indol-3-yl]acetamide (pH and temperature not specified in the publication); 0.0015 mM for N,N-dimethyl-2-[5-(3-methylphenyl)-1-octyl-1H-indol-3-yl]acetamide (pH and temperature not specified in the publication); 0.0015 mM for 2-[5-(3-methylphenyl)-1-octyl-1H-indol-3-yl]acetamide (pH and temperature not specified in the publication); 0.0017 mM for N-[[5-(3-methylphenyl)-1-octyl-1H-indol-3-yl]methyl]-N-(propan-2-yl)propan-2-amine (pH and temperature not specified in the publication); 0.0017 mM for 2-[5-(3-methylphenyl)-1-octyl-1H-indol-3-yl]-1-(4-methylpiperazin-1-yl)ethan-1-one (pH and temperature not specified in the publication); 0.0018 mM for 2-(1-octyl-5-phenyl-1H-indol-3-yl)acetamide (pH and temperature not specified in the publication); 0.0018 mM for 2-[5-(3-methylphenyl)-1-octyl-1H-indol-3-yl]-1-(piperidin-1-yl)ethan-1-one (pH and temperature not specified in the publication); 0.0018 mM for N-[[5-(3-methylphenyl)-1-octyl-1H-indol-3-yl]methyl]acetamide (pH and temperature not specified in the publication); 0.0019 mM for 2-[5-(3-methoxyphenyl)-1-octyl-1H-indol-3-yl]acetamide (pH and temperature not specified in the publication); 0.002 mM for 1-(2-methylidenebut-3-en-1-yl)-5-(3-methylphenyl)-3-[(morpholin-4-yl)methyl]-1H-indole (pH and temperature not specified in the publication); 0.0021 mM for 1-(2-methylidenebut-3-en-1-yl)-5-(3-methylphenyl)-3-[(piperidin-1-yl)methyl]-1H-indole (pH and temperature not specified in the publication)
IC50: 0.0024 mM for N-ethyl-N-[[1-(2-methylidenebut-3-en-1-yl)-5-(3-methylphenyl)-1H-indol-3-yl]methyl]ethanamine (pH and temperature not specified in the publication); 0.0025 mM for 2-[5-(3-methylphenyl)-1-[[3-(trifluoromethyl)phenyl]methyl]-1H-indol-3-yl]acetamide (pH and temperature not specified in the publication); 0.0027 mM for 5-(3-methylphenyl)-3-[(morpholin-4-yl)methyl]-1-octyl-1H-indole (pH and temperature not specified in the publication); 0.0041 mM for N-ethyl-N-[[5-(3-fluorophenyl)-1-octyl-1H-indol-3-yl]methyl]ethanamine (pH and temperature not specified in the publication); 0.0065 mM for 2-(1-octyl-1H-indol-3-yl)acetamide (pH and temperature not specified in the publication); 0.007 mM for 2-[5-(3-fluorophenyl)-1-octyl-1H-indol-3-yl]acetamide (pH and temperature not specified in the publication); 0.0077 mM for 2-[1-(2-methylidenebut-3-en-1-yl)-5-(3-methylphenyl)-1H-indol-3-yl]acetamide (pH and temperature not specified in the publication); 0.03 mM for 5-(3-methylphenyl)-1-octyl-1H-indole-3-carboxamide (pH and temperature not specified in the publication); 0.033 mM for 2-[5-(3-methylphenyl)-1H-indol-3-yl]acetamide (pH and temperature not specified in the publication); 0.035 mM for N-ethyl-N-[[5-(3-fluorophenyl)-1-(2-methylidenebut-3-en-1-yl)-1H-indol-3-yl]methyl]ethanamine (pH and temperature not specified in the publication); 0.067 mM for N-ethyl-N-[[1-(2-methylidenebut-3-en-1-yl)-1H-indol-3-yl]methyl]ethanamine (pH and temperature not specified in the publication); 0.069 mM for 2-[5-(3-fluorophenyl)-1-(2-methylidenebut-3-en-1-yl)-1H-indol-3-yl]acetamide (pH and temperature not specified in the publication); 0.076 mM for methyl [5-(3-methylphenyl)-1-octyl-1H-indol-3-yl]acetate (pH and temperature not specified in the publication)
Names used: Icmt; isoprenylcysteine carboxyl methyltransferase

Vervacke, J.S.; Funk, A.L.; Wang, Y.C.; Strom, M.; Hrycyna, C.A.; Distefano, M.D. Diazirine-containing photoactivatable isoprenoid: synthesis and application in studies with isoprenylcysteine carboxyl methyltransferase (2014), J. Org. Chem., 79, 1971-1978.
Organisms: Saccharomyces cerevisiae
Natural substrates and products: S-adenosyl-L-methionine + protein C-terminal S-farnesyl-L-cysteine -> S-adenosyl-L-homocysteine + protein C-terminal S-farnesyl-L-cysteine methyl ester
Substrates and products: S-adenosyl-L-methionine + biotin-Peg4-K(5-Fam)YIIKGVFWDPAC(C10-Diazirine)-OH -> S-adenosyl-L-homocysteine + ?; S-adenosyl-L-methionine + biotin-Peg4-K(5-Fam)YIIKGVFWDPAC(C5-m-BP)-OH -> S-adenosyl-L-homocysteine + ?; S-adenosyl-L-methionine + biotin-Peg4-YIIKGVFWDPAC(Fr)-OH -> S-adenosyl-L-homocysteine + ?; S-adenosyl-L-methionine + N-acetyl-S-farnesyl-L-cysteine -> S-adenosyl-L-homocysteine + N-acetyl-S-farnesyl-L-cysteine methyl ester
KM: 0.0066 mM for biotin-Peg4-K(5-Fam)YIIKGVFWDPAC(C10-Diazirine)-OH (apparent value, at pH 7.5 and 30°C); 0.0122 mM for biotin-Peg4-YIIKGVFWDPAC(Fr)-OH (apparent value, at pH 7.5 and 30°C); 0.0159 mM for N-acetyl-S-farnesyl-L-cysteine (apparent value, at pH 7.5 and 30°C); 0.0278 mM for biotin-Peg4-K(5-Fam)YIIKGVFWDPAC(C5-m-BP)-OH (apparent value, at pH 7.5 and 30°C)
Subunits: x * 36000, His-tagged enzyme, SDS-PAGE
Molecular weight: 36000 Da (x * 36000, His-tagged enzyme, SDS-PAGE)
Names used: Icmt; isoprenylcysteine carboxyl methyltransferase; Ste14p

Teh, J.T.; Zhu, W.L.; Ilkayeva, O.R.; Li, Y.; Gooding, J.; Casey, P.J.; Summers, S.A.; Newgard, C.B.; Wang, M. Isoprenylcysteine carboxylmethyltransferase regulates mitochondrial respiration and cancer cell metabolism (2015), Oncogene, 34, 3296-3304.
Organisms: Homo sapiens
Natural substrates and products: S-adenosyl-L-methionine + protein C-terminal S-farnesyl-L-cysteine -> S-adenosyl-L-homocysteine + protein C-terminal S-farnesyl-L-cysteine methyl ester
Inhibitors (-): cysmethynil
Function: malfunction (enzyme inhibition reduces the function of mitochondrial oxidative phosphorylation in cancer cells. Enzyme inhibition decreases cellular ATP and depletes critical tricarboxylic acid cycle metabolites, leading to suppression of cell anabolism and growth, and marked autophagy); physiological function (the enzyme regulates mitochondrial respiration and cancer cell metabolism)
Source tissue: MDA-MB-231 cell; PC-3 cell
Names used: Icmt; isoprenylcysteine carboxylmethyltransferase

Ibrahim, M.X.; Sayin, V.I.; Akula, M.K.; Liu, M.; Fong, L.G.; Young, S.G.; Bergo, M.O. Targeting isoprenylcysteine methylation ameliorates disease in a mouse model of progeria (2013), Science, 340, 1330-1333.
Organisms: Mus musculus
Protein: Icmt (Q9EQK7)
Natural substrates and products: S-adenosyl-L-methionine + protein C-terminal S-farnesyl-L-cysteine -> S-adenosyl-L-homocysteine + protein C-terminal S-farnesyl-L-cysteine methyl ester
Substrates and products: S-adenosyl-L-methionine + protein C-terminal S-farnesyl-L-cysteine -> S-adenosyl-L-homocysteine + protein C-terminal S-farnesyl-L-cysteine methyl ester
Inhibitors (-): N-acetyl-S-farnesyl-L-cysteine competitive inhibitor
Function: malfunction reduced enzyme activity causes prelamin A mislocalization within the nucleus and triggers prelamin A-dependent activation of AKT-mammalian target of rapamycin signaling, which abolishes the premature senescence of Zmpste24-deficient fibroblasts. Enzyme inhibition increases AKT-mammalian target of rapamycin signaling and proliferation and delays senescence in Hutchinson-Gilford progeria syndrome fibroblasts
Application: medicine targeting the enzyme is an effective strategy for treating HGPS
Names used: Icmt; isoprenylcysteine carboxyl methyltransferase

Liu, Q.; Chen, J.; Fu, B.; Dai, J.; Zhao, Y.; Lai, L. Isoprenylcysteine carboxylmethyltransferase regulates ovarian cancer cell response to chemotherapy and Ras activation (2018), Biochem. Biophys. Res. Commun., 501, 556-562 .
Organisms: Homo sapiens
Protein: A0A024R4F6
Source tissue: ovary epithelium (IHOEC cell, immortalized human ovarian epithelial cell); ovary epithelium (HPOVEC cell, primary ovarian surface epithelial cell)
Application: medicine (upregulation of Icmt expression is a common feature in patients with epithelial ovarian cancer regardless of age and disease stage. Ovarian cancer cell lines with higher Icmt levels are more resistant to chemotherapeutic agents. Icmt inhibition by siRNA or inhibitor cysmethynil suppresses growth and induces apoptosis in ovarian cancer cells. Icmt inhibition significantly augments chemotherapeutic agent's efficacy in vitro and in vivo. Ras activation is a critical effector of ICT in ovarian cancer cells)
Names used: Icmt

Zhu, Y.; Hu, Q.; Li, H. Isoprenylcysteine carboxylmethyltransferase is associated with nasopharyngeal carcinoma chemoresistance and Ras activation (2019), Biochem. Biophys. Res. Commun., 516, 784-789 .
Organisms: Homo sapiens
Protein: A0A024R4F6
Application: medicine (Icmt mRNA and protein levels are increased in nasopharyngeal carcinoma cells after prolonged exposure to chemotherapy. Icmt inhibition is more effective against chemoresistant compared to chemosensitive nasopharyngeal carcinoma cells. The combination of Icmt inhibition with 5-fluorouracil or cisplatin results in greater efficacy than single chemotherapeutic agent alone in nasopharyngeal carcinoma cells. Icmt inhibition decreases Ras and RhoA activities, Ras may be the critical effector of Icmt in nasopharyngeal carcinoma cells)

Borini Etichetti, C.; Di Benedetto, C.; Rossi, C.; Baglioni, M.V.; Bicciato, S.; Del Sal, G.; Menacho-Marquez, M.; Girardini, J. Isoprenylcysteine carboxy methyltransferase (ICMT) is associated with tumor aggressiveness and its expression is controlled by the p53 tumor suppressor (2019), J. Biol. Chem., 294, 5060-5073 .
Organisms: Homo sapiens
Expression: wild-type p53 represses ICMT transcription. The repressive effect of wild-type p53 is localized to the -209 and -14 region on the ICMT promoter, and p53 is recruited to this region. p53 mutants show a positive effect on ICMT expression
Source tissue: MDA-MB-231 cell
Application: medicine (a correlation exists between p53 status and ICMT expression in breast and lung cancers. ICMT overexpression is correlated with negative clinical outcomes)

Butler, K.V.; Bohn, K.; Hrycyna, C.A.; Jin, J. Non-substrate based, small molecule inhibitors of the human isoprenylcysteine carboxyl methyltransferase (2016), MedChemComm, 7, 1016-1021 .
Organisms: Homo sapiens
Protein: ICMT (O60725)
Inhibitors (-): 4-[(naphthalen-2-yl)(thiophen-2-yl)methylidene]oxane (competitive with the prenylated peptide substrate, N-acetyl-S-farnesyl cysteine and non-competitive with SAM)
Ki: 0.0011 mM for 4-[(naphthalen-2-yl)(thiophen-2-yl)methylidene]oxane (substrate N-acetyl-S-farnesyl cysteine, pH not specified in the publication, temperature not specified in the publication); 0.0029 mM for 4-[(naphthalen-2-yl)(thiophen-2-yl)methylidene]oxane (substrate S-adenosyl-L-methionine, pH not specified in the publication, temperature not specified in the publication)
IC50: 0.0015 mM for 4-[(naphthalen-2-yl)(thiophen-2-yl)methylidene]oxane (pH not specified in the publication, temperature not specified in the publication)

Lau, H.Y.; Tang, J.; Casey, P.J.; Wang, M. Isoprenylcysteine carboxylmethyltransferase is critical for malignant transformation and tumor maintenance by all RAS isoforms (2017), Oncogene, 36, 3934-3942 .
Organisms: Homo sapiens
Protein: ICMT (O60725)
Function: physiological function (ICMT loss-of-function isogenic cell lines for both RAS-transformed human mammary epithelial cells (HME1) and human cancer cell lines MiaPaca-2 and MDA-MB-231 containing naturally occurring mutant KRAS. In both in vitro and in vivo tumorigenesis studies, ICMT loss-of-function abolishes the tumor initiation ability of all major isoforms of mutant RAS in HME1 cells, and the tumor maintenance capacity of MiaPaca-2 and MDA-MB-231 cells)
Application: medicine (ICMT loss-of-function isogenic cell lines for both RAS-transformed human mammary epithelial cells (HME1) and human cancer cell lines MiaPaca-2 and MDA-MB-231 containing naturally occurring mutant KRAS. In both in vitro and in vivo tumorigenesis studies, ICMT loss-of-function abolishes the tumor initiation ability of all major isoforms of mutant RAS in HME1 cells, and the tumor maintenance capacity of MiaPaca-2 and MDA-MB-231 cells)